3-amino-4-hydroxybenzaldehyde (cpd24771) in ModelSEED biochemistry

formula C7H7NO2, charge 0, mass 137.0; SMILES Nc1cc(C=O)ccc1O; InChIKey LMGGPKYAWHDOLR-UHFFFAOYSA-N

MetaCyc CPD-7367; ChEBI 78237

Formed in:
- ATP + H+ + 3,4-AHBA + NADH-P-OR-NOP <=> PPi + AMP + 3-amino-4-hydroxybenzaldehyde + NAD-P-OR-NOP (rxn46069)
Consumed in:
- Acetyl-CoA + 3-amino-4-hydroxybenzaldehyde => CoA + 3-acetylamino-4-hydroxybenzaldehyde (rxn41514)
- 2 O2 + Acetylcysteine + 2 3-amino-4-hydroxybenzaldehyde => 3 H2O + Formate + H+ + 1-[[2-(acetylamino)-2-carboxyethyl]thio]-2-amino-3-oxo-8-formyl-3H-phenoxiazine (rxn42994)